Curated chemical-gene interactions, Comparative Toxicogenomics Database
Organism: Oncorhynchus mykiss

Interactions in context:
- the compound affects the reaction [Sodium Fluoride results in increased expression of CAPNS1 mRNA] (PMID 29642045)
- the compound affects the reaction [Sodium Fluoride results in increased expression of CAPNS1 protein] (PMID 29642045)
- the compound affects the reaction [Sodium Fluoride results in increased expression of CASP12 protein] (PMID 29642045)
- the compound affects the reaction [Sodium Fluoride results in increased expression of CASP3 protein] (PMID 29642045)
- the compound affects the reaction [Sodium Fluoride results in increased expression of CASP7 mRNA] (PMID 29642045)
- the compound affects the reaction [Sodium Fluoride results in increased expression of CASP7 protein] (PMID 29642045)
- the compound affects the reaction [Sodium Fluoride results in increased expression of CASP9 protein] (PMID 29642045)
- the compound affects the reaction [Sodium Fluoride results in increased expression of ROCK1 mRNA] (PMID 29642045)

Effects on cell and tissue processes:
- the compound affects the reaction [Sodium Fluoride affects calcium ion homeostasis], in Skull, Osteoblasts, Cells, Cultured (PMID 29642045)
- the compound affects the reaction [Sodium Fluoride results in decreased cell population proliferation], in Skull, Osteoblasts, Cells, Cultured (PMID 29642045)

Compound: Calcium (MeSH D002118)
